# acetyl-CoA:4-hydroxybutanoate CoA-transferase
KEGG reaction R05336

[Equation]
4-Hydroxybutanoic acid + Acetyl-CoA <=> 4-Hydroxybutyryl-CoA + Acetate

[Compounds]
Acetyl-CoA (C00024, C23H38N7O17P3S)
Acetate (C00033, C2H4O2)
4-Hydroxybutanoic acid (C00989, C4H8O3)
4-Hydroxybutyryl-CoA (C11062, C25H42N7O18P3S)

[Substrate-product pairs]
Acetyl-CoA / Acetate (RC00012)
4-Hydroxybutanoic acid / 4-Hydroxybutyryl-CoA (RC00014)

[Pathways]
Butanoate metabolism (map00650)
Metabolic pathways (map01100)
Carbon metabolism (map01200)

[Enzymes]
(EC 2.8.3.-)

[Orthologs]
4-hydroxybutyrate CoA-transferase (cat2, abfT, K18122)
